N-(9Z-octadecenoyl)-L-methionine + H2O = (9Z)-octadecenoate + L-methionine
Rhea reaction RHEA:64144

Left side:
- N-(9Z-octadecenoyl)-L-methionine [N-oleoyl-L-methionine(1−)]: CHEBI:149732; formula C23H42NO3S, charge -1; SMILES CCCCCCCC/C=C\CCCCCCCC(=O)N[C@@H](CCSC)C(=O)[O-]
- H2O [water]: CHEBI:15377; formula H2O, charge 0; SMILES O
Right side:
- (9Z)-octadecenoate [oleate]: CHEBI:30823; formula C18H33O2, charge -1; SMILES CCCCCCCC/C=C\CCCCCCCC(=O)[O-]
- L-methionine [L-methionine zwitterion]: CHEBI:57844; formula C5H11NO2S, charge 0; SMILES CSCC[C@H]([NH3+])C(=O)[O-]
Reaction SMILES (left to right): [H][C@@](CCSC)(NC(=O)CCCCCCC/C=C\CCCCCCCC)C(=O)[O-].[H]O[H]>>CCCCCCCC/C=C\CCCCCCCC(=O)[O-].CSCC[C@H]([NH3+])C(=O)[O-]
Status: approved, chemically balanced.
Gene Ontology function: GO:0004046 aminoacylase activity
Specific form of: an N-(fatty acyl)-L-methionine + H2O = a fatty acid + L-methionine (RHEA:64156)

Enzymes curated in Swiss-Prot (7 proteins, 6 organisms):
- Mus musculus (Mouse): Pm20d1, N-fatty-acyl-amino acid synthase/hydrolase PM20D1 (Q8C165; physiological direction left-to-right; experimental; PMID:32271712)
- Bos taurus (Bovine): PM20D1, N-fatty-acyl-amino acid synthase/hydrolase PM20D1 (Q2T9M7; physiological direction left-to-right; by similarity)
- Danio rerio (Zebrafish) (Brachydanio rerio): pm20d1.2, N-fatty-acyl-amino acid synthase/hydrolase PM20D1.2 (Q08BB2; physiological direction left-to-right; by similarity); pm20d1.1, N-fatty-acyl-amino acid synthase/hydrolase PM20D1.1 (Q32LT9; physiological direction left-to-right; by similarity)
- Gallus gallus (Chicken): PM20D1, N-fatty-acyl-amino acid synthase/hydrolase PM20D1 (Q5ZL18; physiological direction left-to-right; by similarity)
- Homo sapiens (Human): PM20D1, N-fatty-acyl-amino acid synthase/hydrolase PM20D1 (Q6GTS8; physiological direction left-to-right; by similarity)
- Xenopus tropicalis (Western clawed frog) (Silurana tropicalis): pm20d1, N-fatty-acyl-amino acid synthase/hydrolase PM20D1 (Q08BT9; physiological direction left-to-right; by similarity)

Literature: PMID:32271712
